RHEA:53688: 2-[(11R)-hydroxy-(5Z,8Z,12E,14Z)-eicosatetraenoyl]-sn-glycero-3-phosphocholine + H2O = (11R)-hydroxy-(5Z,8Z,12E,14Z)-eicosatetraenoate + sn-glycerol 3-phosphocholine + H(+)

Participants:
- 2-[(11R)-hydroxy-(5Z,8Z,12E,14Z)-eicosatetraenoyl]-sn-glycero-3-phosphocholine [2-[(11R)-hydroxy-(5Z,8Z,12E,14Z)-icosatetraenoyl]-sn-glycero-3-phosphocholine]: CHEBI:137582; formula C28H50NO8P, charge 0; SMILES CCCCC/C=C\C=C\[C@H](O)C/C=C\C/C=C\CCCC(=O)O[C@H](CO)COP(=O)([O-])OCC[N+](C)(C)C
- H2O [water]: CHEBI:15377; formula H2O, charge 0; SMILES O
- (11R)-hydroxy-(5Z,8Z,12E,14Z)-eicosatetraenoate [11(R)-HETE(1−)]: CHEBI:78836; formula C20H31O3, charge -1; SMILES CCCCC/C=C\C=C\[C@H](O)C/C=C\C/C=C\CCCC(=O)[O-]
- sn-glycerol 3-phosphocholine [choline alfoscerate]: CHEBI:16870; formula C8H20NO6P, charge 0; SMILES C[N+](C)(C)CCOP(=O)([O-])OC[C@H](O)CO
- H(+) [hydron]: CHEBI:15378; formula H, charge 1; SMILES [H+]
Reaction SMILES (left to right): CCCCC/C=C\C=C\[C@H](O)C/C=C\C/C=C\CCCC(=O)O[C@H](CO)COP(=O)([O-])OCC[N+](C)(C)C.[H]O[H]>>CCCCC/C=C\C=C\[C@H](O)C/C=C\C/C=C\CCCC(=O)[O-].C[N+](C)(C)CCOP(=O)([O-])OC[C@H](O)CO.[H+]
Status: approved, chemically balanced.

Enzymes curated in Swiss-Prot (7 proteins, 7 organisms):
- Homo sapiens (Human): PLA2G4A, Cytosolic phospholipase A2 (P47712; physiological direction left-to-right; experimental; PMID:27642067)
- Bos taurus (Bovine): PLA2G4A, Cytosolic phospholipase A2 (A4IFJ5; physiological direction left-to-right; by similarity)
- Equus caballus (Horse): PLA2G4A, Cytosolic phospholipase A2 (O77793; physiological direction left-to-right; by similarity)
- Mus musculus (Mouse): Pla2g4a, Cytosolic phospholipase A2 (P47713; physiological direction left-to-right; by similarity)
- Oryctolagus cuniculus (Rabbit): PLA2G4A, Cytosolic phospholipase A2 (Q9TT38; physiological direction left-to-right; by similarity)
- Pongo abelii (Sumatran orangutan) (Pongo pygmaeus abelii): PLA2G4A, Cytosolic phospholipase A2 (Q5R8A5; physiological direction left-to-right; by similarity)
- Rattus norvegicus (Rat): Pla2g4a, Cytosolic phospholipase A2 (P50393; physiological direction left-to-right; by similarity)

Literature: PMID:27642067
